Honokiol improves depression-like behaviors in rats by HIF-1Alpha- VEGF signaling pathway activation
Honokiol improves depression-like behaviors in rats by HIF-1α- VEGF signaling pathway activation. Xiao-Xu Fan, et al. Front Pharmacol. 2022;13:968124. PMC9453876, F14

The antidepressant mechanism of Honokiol. Honokiol activates HIF-1α and translocates HIF-1α into the nucleus. Target genes, such as vascular endothelial growth factor (VEGF) and erythropoietin (EPO), are regulated by hypoxia-inducible factor-1α (HIF-1α). HIF-1α can bind to the hypoxia response elements of many target genes to mediate protein synthesis. Ultimately, these growth factors are secreted into the extracellular space between cells. VEGF binds to and activates its receptor VEGFR-2 on adjacent cells. Activation of the VEGFR-2 receptor leads to activation of the PI3K-AKT-mTOR signaling pathway in adjacent cells. The PI3K-AKT-mTOR signaling pathway plays an important role in nerve cell proliferation, survival, and synaptic plasticity, and finally improves depression. 2-ME and SU5416 were applied to investigate whether synaptic plasticity in neurons is dependent on the HIF-1α-VEGF pathway.

Text mining of the figure suggests these Homo sapiens genes: EPO, MTOR, PSD
Text mining of the figure suggests these Mus musculus genes: Epo, Mtor, Psd
